Galantamine
Electrophorus electricus, Comparative Toxicogenomics Database, MeSH D005702

Galantamine results in decreased activity of protein:
- ACHE (PMID 21319177)

Interactions in context:
- [Ibuprofen binds to Galantamine analog] which results in decreased activity of ACHE protein (PMID 21319177)
- [Naproxen binds to Galantamine] which results in decreased activity of ACHE protein (PMID 21319177)
